MNXR187527: reaction in the MetaNetX namespace

Reaction: pseudobaptigenin (MNXM3346) + Reduced flavin (MNXM728242) + O2 (MNXM735438) = 2',7-dihydroxy-4',5'-methylenedioxyisoflavone (MNXM6059) + Flavin (MNXM729101) + H2O (WATER)
Not balanced or not checked.
Compounds:
- pseudobaptigenin (MNXM3346; chebi:78327), C16H9O5, charge -1, SMILES O=C1C(C2=CC3=C(C=C2)OCO3)=COC2=CC([O-])=CC=C12
- Reduced flavin (MNXM728242; seedM:cpd21035), C12H11N4O2*, charge 0, SMILES [*]N1C2=CC(C)=C(C)C=C2NC2C(=O)NC(=O)N=C21
- O2 (MNXM735438; chebi:15379), O2, charge 0, SMILES O=O
- 2',7-dihydroxy-4',5'-methylenedioxyisoflavone (MNXM6059; chebi:80393), C16H10O6, charge 0, SMILES O=C1C2=CC=C(O)C=C2OC=C1C1=C(O)C=C2OCOC2=C1
- Flavin (MNXM729101; seedM:cpd11630), C12H9N4O2*, charge 0, SMILES [*]N1C2=CC(C)=C(C)C=C2N=C2C(=O)NC(=O)N=C21
- H2O (WATER; mnx:WATER), H2O, charge 0, SMILES [H]O[H]

The same reaction in each source database:
- ModelSEED rxn47582: O2 + Pseudobaptigenin + Reduced flavin = H2O + H+ + Flavin + 2',7-Dihydroxy-4',5'-methylenedioxyisoflavone
